Polymerisation and degradation pathways of 2‐octyl cyanoacrylate
Formaldehyde Emissions From 2‐Octyl Cyanoacrylate: Quantified Risk for Allergic Contact Dermatitis. Daniel S. Rouhani, et al. Contact Dermatitis. 2026 Feb 16;94(6). PMC13139693, F1

Polymerisation and degradation pathways of 2‐octyl cyanoacrylate. (A) depicts nucleophile [Nu] initiated polymerisation of cyanoacrylate monomers, where an anion, such as water, may attack the carbon–carbon double bond, creating a rapid, repetitive linkage of nearby cyanoacrylate monomers. (B) depicts hydrolytic cleavage of the polymer and a subsequent retro‐aldol pathway of degradation into cyanoacetate and formaldehyde
